EC 3.2.1.B8: malto-alpha-amylase (reducing end) (BRENDA)
Reaction: hydrolysis of (1->4)-alpha-D-glucosidic linkages in polysaccharides so as to remove successive alpha-maltose residues from the reducing ends of the chains
Class: Hydrolases > Glycosylases > Glycosidases, i.e. enzymes that hydrolyse O- and S-glycosyl compounds
Synonyms: cyclodextrinase, MAase, maltogenic amylase, MalZ, More, SMMA, TMG, YvdF
MetaCyc pathways: glycogen degradation I; starch degradation IV

Protein in Thermotoga maritima MSB8: aglB (Q9X2F4) (gene TM1835; gene TM1835) [Lee 2002]
Natural substrates and products in Thermotoga maritima MSB8: acarbose + 2 H2O -> acarviosine + 2 D-glucose [Lee 2002]; alpha-cyclodextrin + H2O -> maltose + D-glucose [Lee 2002]; beta-cyclodextrin + H2O -> maltose + D-glucose [Lee 2002]; gamma-cyclodextrin + H2O -> maltose + D-glucose [Lee 2002]; maltoheptaose + H2O -> maltose + D-glucose + ? [Lee 2002]; maltohexaose + H2O -> maltose + D-glucose + ? [Lee 2002]; maltopentaose + H2O -> maltose + D-glucose + ? [Lee 2002]; maltotetraose + H2O -> maltose + 2 D-glucose [Lee 2002]; maltotriose + H2O -> maltose + D-glucose [Lee 2002]; TMG is an exo-acting glucosidase possessing the characteristics of both CD-/pullulan hydrolyzing enzyme and alpha-glucosidase. It hydrolyzes various maltodextrins including maltotriose to maltoheptaose and cyclomaltodextrins to mainly glucose and maltose, but it cannot hydrolyze pullulan, but acarbose [Lee 2002]; soluble starch + H2O -> maltose + D-glucose [Lee 2002]
Substrates and products in Thermotoga maritima MSB8: 4-nitrophenyl alpha-maltopentaoside -> maltopentaose + 4-nitrophenol [Lee 2002]; 4-nitrophenyl alpha-maltopentaoside + H2O -> maltopentaose + 4-nitrophenol (product: further hydrolysis of maltopentaose by TMG) [Lee 2002]; malto-heptaose + H2O -> maltose + D-glucose [Lee 2002]; malto-hexaose + H2O -> maltose + D-glucose [Lee 2002]; malto-pentaose + H2O -> maltose + D-glucose [Lee 2002]; malto-tetraose + H2O -> maltose + D-glucose [Lee 2002]; malto-triose + H2O -> maltose + D-glucose [Lee 2002]; the enzyme specifically cleaves a glucose unit from the reducing end of maltooligosaccharides unlike to other glucosidases. Since its enzymatic activity is negligible if alpha-methylglucoside is present in the reducing end, the type of the residue at the reducing end of the substrate is important for the TMG activity. It hydrolyzes various maltodextrins including maltotriose to maltoheptaose and cyclomaltodextrins to mainly glucose and maltose, but it cannot hydrolyze pullulan, but acarbose [Lee 2002]
Inhibitors (-) in Thermotoga maritima MSB8: Ca2+ [Lee 2002]; Co2+ [Lee 2002]; Fe2+ [Lee 2002]; Mg2+ [Lee 2002]; Mn2+ [Lee 2002]; no inhibition by EGTA and EDTA [Lee 2002]; Zn2+ [Lee 2002]
KM in Thermotoga maritima MSB8: 2.26 mM for 4-nitrophenyl alpha-maltopentaoside (pH 6.5, 85°C, recombinant enzyme) [Lee 2002]; 7.41 mM for maltoheptaose (pH 6.5, 85°C, recombinant enzyme) [Lee 2002]; 7.77 mM for maltohexaose (pH 6.5, 85°C, recombinant enzyme) [Lee 2002]; 9.95 mM for maltopentaose (pH 6.5, 85°C, recombinant enzyme) [Lee 2002]; 11.84 mM for maltotetraose (pH 6.5, 85°C, recombinant enzyme) [Lee 2002]; 14.53 mM for beta-cyclodextrin (pH 6.5, 85°C, recombinant enzyme) [Lee 2002]; 20.64 mM for maltotriose (pH 6.5, 85°C, recombinant enzyme) [Lee 2002]
kcat in Thermotoga maritima MSB8: 1.37 s-1 for beta-cyclodextrin (pH 6.5, 85°C, recombinant enzyme) [Lee 2002]; 3.2 s-1 for maltotriose (pH 6.5, 85°C, recombinant enzyme) [Lee 2002]; 4.09 s-1 for maltoheptaose (pH 6.5, 85°C, recombinant enzyme) [Lee 2002]; 4.34 s-1 for maltotetraose (pH 6.5, 85°C, recombinant enzyme) [Lee 2002]; 4.56 s-1 for maltohexaose (pH 6.5, 85°C, recombinant enzyme) [Lee 2002]; 5.18 s-1 for maltopentaose (pH 6.5, 85°C, recombinant enzyme) [Lee 2002]; 16.28 s-1 for 4-nitrophenyl alpha-maltopentaoside (pH 6.5, 85°C, recombinant enzyme) [Lee 2002]
kcat/KM in Thermotoga maritima MSB8: 0.094 mM-1 s-1 for beta-cyclodextrin (pH 6.5, 85°C, recombinant enzyme) [Lee 2002]; 0.16 mM-1 s-1 for maltotriose (pH 6.5, 85°C, recombinant enzyme) [Lee 2002]; 0.37 mM-1 s-1 for maltotetraose (pH 6.5, 85°C, recombinant enzyme) [Lee 2002]; 0.52 mM-1 s-1 for maltopentaose (pH 6.5, 85°C, recombinant enzyme) [Lee 2002]; 0.55 mM-1 s-1 for maltoheptaose (pH 6.5, 85°C, recombinant enzyme) [Lee 2002]; 0.59 mM-1 s-1 for maltohexaose (pH 6.5, 85°C, recombinant enzyme) [Lee 2002]; 7.2 mM-1 s-1 for 4-nitrophenyl alpha-maltopentaoside (pH 6.5, 85°C, recombinant enzyme) [Lee 2002]
Specific activity in Thermotoga maritima MSB8: 0.24 µmol/min/mg (purified recombinant enzyme, substrate soluble starch) [Lee 2002]; 4.85 µmol/min/mg (purified recombinant enzyme, substrate beta-cyclodextrin) [Lee 2002]; 18.6 µmol/min/mg (purified recombinant enzyme, substrate maltotriose) [Lee 2002]
pH optimum in Thermotoga maritima MSB8: 6.5 (assay at) [Lee 2002]
pH range in Thermotoga maritima MSB8: 4-8 [Lee 2002]
Temperature optimum in Thermotoga maritima MSB8: 85 °C (assay at) [Lee 2002]
Temperature range in Thermotoga maritima MSB8: 60-95 °C [Lee 2002]
Cloning in Thermotoga maritima MSB8: gene TM1835, expression in Escherichia coli strain MC1061 [Lee 2002]
Purification in Thermotoga maritima MSB8: recombinant TMG 18.2fold from Escherichia coli strain MC1061 by heat treatment, hydrophobic interaction and anion exchange chromatography [Lee 2002]
Names used in Thermotoga maritima MSB8: cyclodextrinase [Lee 2002]; TMG [Lee 2002]

Protein in Bacillus subtilis: gene yvdF [Shim 2009]
Substrates and products in Bacillus subtilis: beta-cyclodextrin + H2O -> maltose + D-glucose [Shim 2009]; malto-heptaose + H2O -> maltose + D-glucose [Shim 2009]; MAase hydrolyzes gamma-cyclodextrin and attacks maltooligosaccharides from the reducing end prefering maltoheptaose G7, as well as maltopentaose G5 and maltohexaose G6 [Shim 2009]
Localisation in Bacillus subtilis: cytoplasm (YvdF is distributed on both sides of the cytoplasmic membrane and in the periplasm during vegetative growth but in the cytoplasm of prespores) [Shim 2009]; periplasm (YvdF is distributed on both sides of the cytoplasmic membrane and in the periplasm during vegetative growth but in the cytoplasm of prespores) [Shim 2009]
Variants in Bacillus subtilis: construction of a malZ-yvdF fusion enzyme, MalZ has catalytic characteristics similar to those of MAase, hydrolyzing gamma-CD and attacking maltooligosaccharides from the reducing end, but differs in substrate preference, producing glucose from relatively small maltooligosaccharides, G3 and G4. Construction of yvdF, amyX, and yvdF amyX mutant strains, amyX encodes the a debranching enzyme pullulanase. The yvdF mutant exhibits limited degradation of the substrates beta-cyclodextrin and maltoheptaose, oligosaccharides spectrum, overview [Shim 2009]
Cloning in Bacillus subtilis: expression as malZ-yvdF fusion protein in Escherichia coli strain JT1 [Shim 2009]
Names used in Bacillus subtilis: MAase [Shim 2009]; maltogenic amylase [Shim 2009]; YvdF [Shim 2009]

Protein in Escherichia coli K-12: gene malZ [Shim 2009]
Substrates and products in Escherichia coli K-12: gamma-cyclodextrin + H2O -> maltose + D-glucose [Shim 2009]; malto-tetraose + H2O -> maltose + D-glucose [Shim 2009]; malto-triose + H2O -> maltose + D-glucose [Shim 2009]; MalZ has catalytic characteristics similar to those of MAase, hydrolyzing gamma-CD and attacking maltooligosaccharides from the reducing end, but differs in substrate preference, producing glucose from relatively small maltooligosaccharides, G3 and G4 [Shim 2009]
Variants in Escherichia coli K-12: construction of a malZ-yvdF fusion enzyme, substrate specificity, overview [Shim 2009]
Cloning in Escherichia coli K-12: expression as malZ-yvdF fusion protein in Escherichia coli strain JT1 [Shim 2009]
Names used in Escherichia coli K-12: maltogenic amylase [Shim 2009]; MalZ [Shim 2009]

Protein in Bacillus subtilis 168: gene yvdF [Shim 2009]
Substrates and products in Bacillus subtilis 168: beta-cyclodextrin + H2O -> maltose + D-glucose [Shim 2009]; malto-heptaose + H2O -> maltose + D-glucose [Shim 2009]; MAase hydrolyzes gamma-cyclodextrin and attacks maltooligosaccharides from the reducing end prefering maltoheptaose G7, as well as maltopentaose G5 and maltohexaose G6 [Shim 2009]

References:
[Lee 2002] Lee, M.; Kim, Y.-W.; Kim, T.-J.; Park, C.-S.; Kim, J.-W.; Moon, T.-W.; Park, K.-H. A novel amylolytic enzyme from Thermotoga maritima, resembling cyclodextrinase and alpha-glucosidase, that liberates glucose from the reducing end of the substrates (2002), Biochem. Biophys. Res. Commun., 295, 818-825.
[Shim 2009] Shim, J.H.; Park, J.T.; Hong, J.S.; Kim, K.W.; Kim, M.J.; Auh, J.H.; Kim, Y.W.; Park, C.S.; Boos, W.; Kim, J.W.; Park, K.H. Role of maltogenic amylase and pullulanase in maltodextrin and glycogen metabolism of Bacillus subtilis 168 (2009), J. Bacteriol., 191, 4835-4844.